SynGO synapse annotation of Exoc7
GO-CAM causal activity model. Organism: Rattus norvegicus.
Rationale: Fig. 2: Overexpression of EXO70 increases dendritic branching (infection at DIV0, analysis at DIV15, MAP staining) Fig. 3: EXO70 shRNA rescues dendritic branching (infection at DIV0, analysis at DIV15, MAP staining): only 1 shRNA tested, no rescue with shRNA-resistant EXO70 Fig. 7: Overexpression increases, shRNA decreases number of Piccolo and Shank-positive synapses Fig. 8: Overexpression increases, shRNA decreases SV recycling measured with FM4-64 dye Fig. 9: Exo70 overexpression promotes spine maturation. Experimental description: M&M: Hippocampal cultures were prepared using a modified Banker's culture protocol. Briefly, hippocampi were dissected from embryonic Sprague-Dawley rats (E18).

Annotated activities:
1. activity of Exoc7 [RNAi, cell-based assay, confocal microscopy, over expression analysis: PMID 30374940]
   part of: regulation of synapse assembly (occurs in hippocampal formation) [PMID 30374940]

Gene products: Exoc7